Organism: Mycolicibacterium smegmatis (strain ATCC 700084 / mc(2)155) (Mycobacterium smegmatis)

Member: Decaprenyl-phosphate phosphoribosyltransferase, gene MSMEG_6401, UniProt A0R626, EC 2.4.2.45
  trans,octa-cis-decaprenyl phosphate + 5-phospho-alpha-D-ribose 1-diphosphate + H(+) => trans,octa-cis-decaprenylphospho-beta-D-ribofuranose 5-phosphate + diphosphate [RHEA:34067] PMID:18310020
  Cofactors: Mg(2+)
  Location: Cell inner membrane; Multi-pass membrane protein
  Function: Involved in the biosynthesis of decaprenylphosphoryl arabinose (DPA) a precursor for arabinan synthesis in mycobacterial cell wall biosynthesis (PubMed:18310020). Catalyzes the transfer of a 5-phosphoribosyl residue from phosphoribose diphosphate (PRPP) to decaprenyl phosphate (DP) to form decaprenylphosphoryl-5-phosphoribose (DPPR) (PubMed:18310020).
  Evidence for the pathway: curator inference (PMID:18310020)
Member: Decaprenylphosphoryl-5-phosphoribose phosphatase, gene MSMEG_6402, UniProt A0R627, EC 3.1.3.111
  trans,octa-cis-decaprenylphospho-beta-D-ribofuranose 5-phosphate + H2O => trans,octa-cis-decaprenylphospho-beta-D-ribofuranose + phosphate [RHEA:80895] PMID:25223716
  Location: Cell membrane; Multi-pass membrane protein
  Function: Phosphatase involved in the biosynthesis of decaprenylphosphoryl arabinose (DPA), which serves as the arabinose donor for the biosynthesis of arabinogalactan, the major mycobacterial cell wall polysaccharide (PubMed:25223716). Catalyzes the dephosphorylation of decaprenylphosphoryl-5-phosphoribose (DPPR) to decaprenyl-phosphoribose (DPR) (PubMed:25223716).
  Evidence for the pathway: experimental (PMID:25223716)
Member: Galactan 5-O-arabinofuranosyltransferase, gene aftA (MSMEG_6386), UniProt A0R611, EC 2.4.2.46
  Adds an alpha-D-arabinofuranosyl group from trans,octacis-decaprenylphospho-beta-D-arabinofuranose at the 5-O-position of the eighth, tenth and twelfth galactofuranose unit of the galactofuranan chain of [beta-D-galactofuranosyl-(1->5)-beta-D-galactofuranosyl-(1->6)]14-beta-D-galactofuranosyl-(1->5)-beta-D-galactofuranosyl-(1->4)-alpha-L-rhamnopyranosyl-(1->3)-N-acetyl-alpha-D-glucosaminyl-diphospho-trans,octacis-decaprenol.
  Location: Cell membrane; Multi-pass membrane protein
  Evidence for the pathway: curator inference (PMID:18556798)
Member: Alpha-(1->3)-arabinofuranosyltransferase, gene aftC (MSMEG_2785), UniProt A0QW28, EC 2.4.2.47
  Adds an alpha-D-arabinofuranosyl group from trans,octacis-decaprenylphospho-beta-D-arabinofuranose at the 3-O-position of an alpha-(1->5)-arabinofuranan chain attached to a beta-(1->5)-galactofuranan chain. PMID:18627460
  Location: Cell membrane; Multi-pass membrane protein
Member: Alpha-(1->3)-arabinofuranosyltransferase, gene aftD (MSMEG_0359), UniProt A0QPD4, EC 2.4.2.47
  Adds an alpha-D-arabinofuranosyl group from trans,octacis-decaprenylphospho-beta-D-arabinofuranose at the 3-O-position of an alpha-(1->5)-arabinofuranan chain attached to a beta-(1->5)-galactofuranan chain. PMID:19654261
  Location: Membrane; Multi-pass membrane protein
Member: Decaprenylphosphoryl-beta-D-ribose oxidase, gene dprE1 (MSMEG_6382), UniProt A0R607, EC 1.1.98.3
  trans,octa-cis-decaprenylphospho-beta-D-ribofuranose + FAD + H(+) = trans,octa-cis-decaprenylphospho-beta-D-erythro-pentofuranosid-2-ulose + FADH2 [RHEA:33899] PMID:22188377
  Regulation: Is inhibited by 8-nitro-benzothiazinones (BTZs) such as BTZ043; BTZs are a new class of antimycobacterial agents that block formation of both cell-wall lipoarabinomannan and arabinogalactan via inhibition of decaprenyl-phospho-arabinose (DPA) synthesis (PubMed:19299584, PubMed:22188377). BTZs are suicide inhibitors that act via covalent modification of DprE1; the essential nitro group of these compounds is reduced by DprE1 to a nitroso group, which then specifically reacts with Cys-386 of DprE1 to form an irreversible semimercaptal adduct (PubMed:22188377, PubMed:22956199). Other compounds with diverse scaffolds (dinitrobenzamides and nitrobenzoquinoxalines) also act as covalent DprE1 inhibitors (PubMed:22956199).
  Location: Periplasm
  Evidence for the pathway: curator inference (PMID:21346818)
Member: Decaprenylphosphoryl-2-keto-beta-D-erythro-pentose reductase, gene dprE2 (MSMEG_6385), UniProt A0R610, EC 1.1.1.333
  trans,octa-cis-decaprenylphospho-beta-D-arabinofuranose + NAD(+) = trans,octa-cis-decaprenylphospho-beta-D-erythro-pentofuranosid-2-ulose + NADH + H(+) [RHEA:33895] PMID:22188377
  Location: Periplasm
  Evidence for the pathway: curator inference (PMID:22188377)
Member: Galactofuranosyltransferase GlfT1, gene glfT1 (MSMEG_6367), UniProt A0R5Z2, EC 2.4.1.287
  alpha-L-rhamnosyl-(1->3)-N-acetyl-alpha-D-glucosaminyl-diphospho-trans,octa-cis-decaprenol + 2 UDP-alpha-D-galactofuranose = beta-D-galactofuranosyl-(1->5)-beta-D-galactofuranosyl-(1->4)-alpha-L-rhamnosyl-(1->3)-N-acetyl-alpha-D-glucosaminyl-diphospho-trans,octa-cis-decaprenol + 2 UDP + 2 H(+) [RHEA:34379] PMID:18055597
  Location: Cell membrane. Secreted, cell wall
  Function: Involved in the biosynthesis of the arabinogalactan (AG) region of the mycolylarabinogalactan-peptidoglycan (mAGP) complex, an essential component of the mycobacterial cell wall. Catalyzes the transfer of the first two galactofuranosyl (Galf) units from UDP-galactofuranose (UDP-Galf) onto the rhamnosyl-GlcNAc-diphospho-decaprenol (Rha-GlcNAc-PP-C50) acceptor, yielding galactofuranosyl-galactofuranosyl-rhamnosyl-GlcNAc-diphospho-decaprenol (Galf-Galf-Rha-GlcNAc-PP-C50). Thus, GlfT1 is the initiator of galactan synthesis, while GlfT2 continues with the subsequent polymerization events.
  Evidence for the pathway: curator inference (PMID:18055597)
Member: Galactofuranosyltransferase GlfT2, gene glfT2 (MSMEG_6403), UniProt A0R628, EC 2.4.1.288
  beta-D-galactofuranosyl-(1->5)-beta-D-galactofuranosyl-(1->4)-alpha-L-rhamnosyl-(1->3)-N-acetyl-alpha-D-glucosaminyl-diphospho-trans,octa-cis-decaprenol + 28 UDP-alpha-D-galactofuranose = [beta-D-galactofuranosyl-(1->5)-beta-D-galactofuranosyl-(1->6)]14-beta-D-galactofuranosyl-(1->5)-beta-D-galactofuranosyl-(1->4)-alpha-L-rhamnopyranosyl-(1->3)-N-acetyl-alpha-D-glucosaminyl-diphospho-trans,octa-cis-decaprenol + 28 UDP + 28 H(+) [RHEA:34391]
  Cofactors: Mn(2+), Mg(2+)
  Location: Cell membrane
  Evidence for the pathway: by similarity
Member: Decaprenyl-phosphate N-acetylglucosaminephosphotransferase, gene wecA (MSMEG_4947), UniProt A0R211, EC 2.7.8.35
  trans,octa-cis-decaprenyl phosphate + UDP-N-acetyl-alpha-D-glucosamine = N-acetyl-alpha-D-glucosaminyl-1-diphospho-trans,octa-cis-decaprenol + UMP [RHEA:34071] PMID:20637039
  Cofactors: Mg(2+), Mn(2+)
  Regulation: Inhibited by tunicamycin.
  Location: Cell membrane; Multi-pass membrane protein

Pathway: cell wall polysaccharide biosynthesis (cell wall biogenesis) in Mycolicibacterium smegmatis (strain ATCC 700084 / mc(2)155) (Mycobacterium smegmatis).
